iECNA114_1301: Lipopolysaccharide Biosynthesis / Recycling
Organism: Escherichia coli NA114
56 reactions and 44 genes.
The model file names no subsystems; reactions are grouped by the subsystem or pathway that their identifiers have in BiGG, VMH, KEGG or MetaCyc, so a group may be only a fragment of its pathway.

1. Core oligosaccharide lipid A transport via ABC system (periplasm)
   ATP [cytosol] + Core oligosaccharide lipid A [cytosol] + H2O [cytosol] → ADP [cytosol] + Core oligosaccharide lipid A [periplasm] + H+ [cytosol] + Phosphate [cytosol]
   Genes: msbA [ECNA114_1000]

2. Lipid A core kinase (periplasm)
   Core oligosaccharide lipid A + Undecaprenyl diphosphate → Core oligosaccharide lipid A diphosphate + Undecaprenyl phosphate  (periplasm)
   Genes: ECNA114_2268

3. Core oligosaccharide lipid A diphosphate transport via ABC system (periplasm to extracellular)
   ATP [cytosol] + Core oligosaccharide lipid A diphosphate [periplasm] + H2O [cytosol] → ADP [cytosol] + Core oligosaccharide lipid A diphosphate [extracellular space] + H+ [cytosol] + Phosphate [cytosol]
   Genes: yhbN [ECNA114_3279] and yhbG [ECNA114_3280] and yrbK [ECNA114_3278] and yjgP [ECNA114_4485] and yjgQ [ECNA114_4486]

4. Undecaprenyl phosphate transport (cytoplasm to periplasm)
   Undecaprenyl phosphate [periplasm] → Undecaprenyl phosphate [cytosol]

5. Undecaprenyl phosphate-L-Ara4FN transferase
   Undecaprenyl phosphate + Uridine 5''-diphospho-{beta}-4-deoxy-4-formamido-L-arabinose → Undecaprenyl phosphate-4-amino-4-formyl-L-arabinose + UDP  (cytosol)
   Genes: yfbF [ECNA114_2347]

6. Undecaprenyl phosphate-L-Ara4FN formylase
   H2O + Undecaprenyl phosphate-4-amino-4-formyl-L-arabinose → Formate + Undecaprenyl phosphate-4-amino-4-deoxy-L-arabinose  (cytosol)
   Genes: yfbH [ECNA114_2349]

7. Transport (cytoplasm to periplasm)
   Undecaprenyl phosphate-4-amino-4-deoxy-L-arabinose [cytosol] → Undecaprenyl phosphate-4-amino-4-deoxy-L-arabinose [periplasm]
   Genes: ECNA114_2351 and yfbJ [ECNA114_2352]

8. 4-amino-4-deoxy-L-arabinotransferase (LPS lipid A modification, periplasmic face of membrane))
   Core oligosaccharide lipid A + Undecaprenyl phosphate-4-amino-4-deoxy-L-arabinose → 4-Amino-4-deoxy-L-arabinose modified core oligosaccharide lipid A + Undecaprenyl phosphate  (periplasm)
   Genes: yfbI [ECNA114_2350]

9. Arabinose modified core oligosaccharide lipid A transport via ABC system (periplasm to extracellular)
   4-Amino-4-deoxy-L-arabinose modified core oligosaccharide lipid A [periplasm] + ATP [cytosol] + H2O [cytosol] → 4-Amino-4-deoxy-L-arabinose modified core oligosaccharide lipid A [extracellular space] + ADP [cytosol] + H+ [cytosol] + Phosphate [cytosol]
   Genes: yhbN [ECNA114_3279] and yhbG [ECNA114_3280] and yrbK [ECNA114_3278] and yjgP [ECNA114_4485] and yjgQ [ECNA114_4486]

10. Core oligosaccharide lipid A transport via ABC system (periplasm to extracellular)
   ATP [cytosol] + Core oligosaccharide lipid A [periplasm] + H2O [cytosol] → ADP [cytosol] + Core oligosaccharide lipid A [extracellular space] + H+ [cytosol] + Phosphate [cytosol]
   Genes: yhbN [ECNA114_3279] and yhbG [ECNA114_3280] and yrbK [ECNA114_3278] and yjgP [ECNA114_4485] and yjgQ [ECNA114_4486]

11. Enterobacterial common antigen (x4) core oligosaccharide lipid A transport via ABC system (periplasm to extracellular)
   ATP [cytosol] + (enterobacterial common antigen)x4 core oligosaccharide lipid A [periplasm] + H2O [cytosol] → ADP [cytosol] + (enterobacterial common antigen)x4 core oligosaccharide lipid A [extracellular space] + H+ [cytosol] + Phosphate [cytosol]
   Genes: yhbN [ECNA114_3279] and yhbG [ECNA114_3280] and yrbK [ECNA114_3278] and yjgP [ECNA114_4485] and yjgQ [ECNA114_4486]

12. Enterobacterial common antigen transferase (flippase, cytoplasm to periplasm)
   Undecaprenyl-diphospho N-acetylglucosamine-N-acetylmannosaminuronate-N-acetamido-4,6-dideoxy-D-galactose [cytosol] → Undecaprenyl-diphospho N-acetylglucosamine-N-acetylmannosaminuronate-N-acetamido-4,6-dideoxy-D-galactose [periplasm]
   Genes: wzxE [ECNA114_3930]

13. Enterobacterial common antigen polymerase (periplasm)
   2 Undecaprenyl-diphospho N-acetylglucosamine-N-acetylmannosaminuronate-N-acetamido-4,6-dideoxy-D-galactose → (enterobacterial common antigen)x2 undecaprenyl-diphosphate + H+ + Undecaprenyl diphosphate  (periplasm)
   Genes: wecF [ECNA114_3932] and wzzE [ECNA114_3923]

14. Enterobacterial common antigen polymerase (periplasm)
   (enterobacterial common antigen)x2 undecaprenyl-diphosphate + Undecaprenyl-diphospho N-acetylglucosamine-N-acetylmannosaminuronate-N-acetamido-4,6-dideoxy-D-galactose → (enterobacterial common antigen)x3 undecaprenyl-diphosphate + H+ + Undecaprenyl diphosphate  (periplasm)
   Genes: wecF [ECNA114_3932] and wzzE [ECNA114_3923]

15. Enterobacterial common antigen polymerase (periplasm)
   (enterobacterial common antigen)x3 undecaprenyl-diphosphate + Undecaprenyl-diphospho N-acetylglucosamine-N-acetylmannosaminuronate-N-acetamido-4,6-dideoxy-D-galactose → (enterobacterial common antigen)x4 undecaprenyl-diphosphate + H+ + Undecaprenyl diphosphate  (periplasm)
   Genes: wecF [ECNA114_3932] and wzzE [ECNA114_3923]

16. Glucosyltransferase I (LPS core synthesis)
   Inner core oligosaccharide lipid A (E coli) + UDPglucose → Glucosyl-inner core oligosaccharide lipid A + H+ + UDP  (cytosol)
   Genes: rfsG [ECNA114_3776]

17. 3-deoxy -D-manno-octulosonic -acid 8-phosphate synthase, EC 2.5.1.55
   D-Arabinose 5-phosphate + H2O + Phosphoenolpyruvate → 3-Deoxy-D-manno-octulosonate 8-phosphate + Phosphate  (cytosol)
   Genes: kdsA [ECNA114_1380]

18. 3-deoxy-manno-octulosonate-8-phosphatase, EC 3.1.3.45
   H2O + 3-Deoxy-D-manno-octulosonate 8-phosphate → 3-Deoxy-D-manno-2-octulosonate + Phosphate  (cytosol)
   Genes: yrbI [ECNA114_3277]

19. 3-deoxy-manno-octulosonate cytidylyltransferase, EC 2.7.7.38
   CTP + 3-Deoxy-D-manno-2-octulosonate → CMP-3-deoxy-D-manno-octulosonate + Diphosphate  (cytosol)
   Genes: kdsB [ECNA114_1004]

20. 3-deoxy-D-manno-octulosonic acid transferase, EC 2.4.99.12
   CMP-3-deoxy-D-manno-octulosonate + 2,3,2'3'-Tetrakis(beta-hydroxymyristoyl)-D-glucosaminyl-1,6-beta-D-glucosamine 1,4'-bisphosphate → CMP + H+ + KDO-lipid IV(A)  (cytosol)
   Genes: kdtA [ECNA114_3778]

21. 3-deoxy-D-manno-octulosonic acid transferase, EC 2.4.99.13
   CMP-3-deoxy-D-manno-octulosonate + KDO-lipid IV(A) → CMP + H+ + KDO(2)-lipid IV(A)  (cytosol)
   Genes: kdtA [ECNA114_3778]

22. Endotoxin Synthesis (lauroyl transferase), EC 2.3.1.241
   Dodecanoyl-ACP (n-C12:0ACP) + KDO(2)-lipid IV(A) → Acyl carrier protein + KDO(2)-lipid IV(A) with laurate  (cytosol)
   Genes: htrB [ECNA114_1111]

23. UDP-N-acetylglucosamine acyltransferase, EC 2.3.1.129
   (R)-3-Hydroxytetradecanoyl-[acyl-carrier protein] + UDP-N-acetyl-D-glucosamine ⇌ Acyl carrier protein + UDP-3-O-(3-hydroxytetradecanoyl)-N-acetylglucosamine  (cytosol)
   Genes: acpP [ECNA114_1151] and ECNA114_0171

24. UDP-3-O-acetylglucosamine deacetylase, EC 3.5.1.108
   H2O + UDP-3-O-(3-hydroxytetradecanoyl)-N-acetylglucosamine → Acetate + UDP-3-O-(3-hydroxytetradecanoyl)-D-glucosamine  (cytosol)
   Genes: lpxC [ECNA114_0089]

25. UDP-3-O-(3-hydroxymyristoyl)glucosamine acyltransferase, EC 2.3.1.191
   (R)-3-Hydroxytetradecanoyl-[acyl-carrier protein] + UDP-3-O-(3-hydroxytetradecanoyl)-D-glucosamine → Acyl carrier protein + H+ + UDP-2,3-bis(3-hydroxytetradecanoyl)glucosamine  (cytosol)
   Genes: lpxD [ECNA114_0169]

26. Lipid A disaccaride synthase, EC 2.4.1.182
   2,3-Bis(3-hydroxytetradecanoyl)-beta-D-glucosaminyl 1-phosphate + UDP-2,3-bis(3-hydroxytetradecanoyl)glucosamine → H+ + Lipid A Disaccharide + UDP  (cytosol)
   Genes: lpxB [ECNA114_0172]

27. Tetraacyldisaccharide 4'kinase, EC 2.7.1.130
   ATP + Lipid A Disaccharide → ADP + H+ + 2,3,2'3'-Tetrakis(beta-hydroxymyristoyl)-D-glucosaminyl-1,6-beta-D-glucosamine 1,4'-bisphosphate  (cytosol)
   Genes: lpxK [ECNA114_1001]

28. UDP-sugar hydrolase, EC 3.6.1.54
   H2O + UDP-2,3-bis(3-hydroxytetradecanoyl)glucosamine → 2 H+ + 2,3-Bis(3-hydroxytetradecanoyl)-beta-D-glucosaminyl 1-phosphate + UMP  (cytosol)
   Genes: ybbF [ECNA114_1432]

29. Endotoxin Synthesis (myristoyl transferase), EC 2.3.1.243
   KDO(2)-lipid IV(A) with laurate + Myristoyl-ACP (n-C14:0ACP) → Acyl carrier protein + KDO(2)-lipid (A)  (cytosol)
   Genes: msbB [ECNA114_1903]

30. Heptosyltransferase I (LPS core synthesis), EC 2.4
   ADP-L-glycero-D-manno-heptose + KDO(2)-lipid (A) → ADP + H+ + Heptosyl-kdo2-lipidA  (cytosol)
   Genes: rfaC [ECNA114_3774]

31. Heptosyltransferase II (LPS core synthesis), EC 2
   ADP-L-glycero-D-manno-heptose + Heptosyl-kdo2-lipidA → ADP + H+ + Heptosyl-heptosyl-kdo2-lipidA  (cytosol)
   Genes: rfaF [ECNA114_3773]

32. LPS heptose kinase I (LPS core synthesis)
   ATP + Heptosyl-heptosyl-kdo2-lipidA → ADP + H+ + Phospho-heptosyl-heptosyl-kdo2-lipidA  (cytosol)
   Genes: rfaP [ECNA114_3775]

33. Heptosyltransferase III (LPS core synthesis)
   ADP-L-glycero-D-manno-heptose + Phospho-heptosyl-heptosyl-kdo2-lipidA → ADP + H+ + Heptosyl-phospho-heptosyl-heptosyl-kdo2-lipidA  (cytosol)
   Genes: rfaQ [ECNA114_3777]

34. Lipid A transport via ABC system (periplasm)
   ATP [cytosol] + H2O [cytosol] + KDO(2)-lipid (A) [cytosol] → ADP [cytosol] + H+ [cytosol] + KDO(2)-lipid (A) [periplasm] + Phosphate [cytosol]
   Genes: msbA [ECNA114_1000]

35. Lipid A transport via ABC system (periplasm to extracellular)
   ATP [cytosol] + H2O [cytosol] + KDO(2)-lipid (A) [periplasm] → ADP [cytosol] + H+ [cytosol] + KDO(2)-lipid (A) [extracellular space] + Phosphate [cytosol]
   Genes: yhbN [ECNA114_3279] and yhbG [ECNA114_3280] and yrbK [ECNA114_3278] and yjgP [ECNA114_4485] and yjgQ [ECNA114_4486]

36. Phosphoethanolamine transferase (c-C16:1)
   KDO(2)-lipid (A) + Phosphatidylethanolamine (dihexadec-9enoyl, n-C16:1) → 1,2-Diacyl-sn-glycerol (dihexadec-9-enoyl, n-C16:1) + Phosphoethanolamine KDO(2)-lipid (A)  (periplasm)
   Genes: yhjW [ECNA114_3697]

37. Phosphoethanolamine lipid A transport via ABC system (periplasm to extracellular)
   ATP [cytosol] + Phosphoethanolamine KDO(2)-lipid (A) [periplasm] + H2O [cytosol] → ADP [cytosol] + Phosphoethanolamine KDO(2)-lipid (A) [extracellular space] + H+ [cytosol] + Phosphate [cytosol]
   Genes: yhbN [ECNA114_3279] and yhbG [ECNA114_3280] and yrbK [ECNA114_3278] and yjgP [ECNA114_4485] and yjgQ [ECNA114_4486]

38. Phosphoethanolamine transferase (c-C16:1)
   KDO(2)-lipid (A) + Phosphatidylethanolamine (dioctadec-11-enoyl, n-C18:1) → 1,2-Diacyl-sn-glycerol (dioctadec-11-enoyl, n-C18:1) + Phosphoethanolamine KDO(2)-lipid (A)  (periplasm)
   Genes: yhjW [ECNA114_3697]

39. Endotoxin Synthesis (palmitoleoyl ACP)
   Cis-hexadec-9-enoyl-[acyl-carrier protein] (n-C16:1) + KDO(2)-lipid IV(A) → Acyl carrier protein + KDO(2)-lipid IV(A) with palmitoleoyl  (cytosol)
   Genes: ddg [ECNA114_2459]

40. Endotoxin Synthesis (myristoyl transferase)
   KDO(2)-lipid IV(A) with palmitoleoyl + Myristoyl-ACP (n-C14:0ACP) → Acyl carrier protein + Cold adapted KDO(2)-lipid (A)  (cytosol)
   Genes: msbB [ECNA114_1903]

41. Lipid (cold) A transport via ABC system (periplasm)
   ATP [cytosol] + H2O [cytosol] + Cold adapted KDO(2)-lipid (A) [cytosol] → ADP [cytosol] + H+ [cytosol] + Cold adapted KDO(2)-lipid (A) [periplasm] + Phosphate [cytosol]
   Genes: msbA [ECNA114_1000]

42. Cold lipid A transport via ABC system (periplasm to extracellular)
   ATP [cytosol] + H2O [cytosol] + Cold adapted KDO(2)-lipid (A) [periplasm] → ADP [cytosol] + H+ [cytosol] + Cold adapted KDO(2)-lipid (A) [extracellular space] + Phosphate [cytosol]
   Genes: yhbN [ECNA114_3279] and yhbG [ECNA114_3280] and yrbK [ECNA114_3278] and yjgP [ECNA114_4485] and yjgQ [ECNA114_4486]

43. KDO(2)-lipid IV A transport via ABC system (periplasm to extracellular)
   ATP [cytosol] + H2O [cytosol] + KDO(2)-lipid IV(A) [periplasm] → ADP [cytosol] + H+ [cytosol] + KDO(2)-lipid IV(A) [extracellular space] + Phosphate [cytosol]
   Genes: yhbN [ECNA114_3279] and yhbG [ECNA114_3280] and yrbK [ECNA114_3278] and yjgP [ECNA114_4485] and yjgQ [ECNA114_4486]

44. O16 antigen (x4) core oligosaccharide lipid A transport via ABC system (periplasm to extracellular)
   ATP [cytosol] + H2O [cytosol] + (O16 antigen)x4 core oligosaccharide lipid A [periplasm] → ADP [cytosol] + H+ [cytosol] + (O16 antigen)x4 core oligosaccharide lipid A [extracellular space] + Phosphate [cytosol]
   Genes: yhbN [ECNA114_3279] and yhbG [ECNA114_3280] and yrbK [ECNA114_3278] and yjgP [ECNA114_4485] and yjgQ [ECNA114_4486]

45. Rhamanosyl-N-acetylglucosamyl-undecaprenyl diphosphate O-acetyltransferase (LPS O16 antigen biosynthesis)
   Acetyl-CoA + Rhamanosyl-N-acetylglucosamyl-undecaprenyl diphosphate → O-acetyl-rhamanosyl-N-acetylglucosamyl-undecaprenyl diphosphate + CoA  (cytosol)
   Genes: wbbJ

46. Glucosyltransferase II (LPS O16 antigen biosynthesis)
   Galactofuranosyl-glucosyl-O-acetyl-rhamanosyl-N-acetylglucosamyl-undecaprenyl diphosphate + UDPglucose → H+ + O16 antigen undecaprenyl diphosphate + UDP  (cytosol)

47. Sedoheptulose 7-phosphate isomerase, EC 5.3.1.28
   Sedoheptulose 7-phosphate → D-Glycero-D-manno-heptose 7-phosphate  (cytosol)
   Genes: qmhA [ECNA114_0204]

48. D-glycero-D-manno-heptose 7-phosphate kinase
   ATP + D-Glycero-D-manno-heptose 7-phosphate → ADP + D-Glycero-D-manno-heptose 1,7-bisphosphate + H+  (cytosol)
   Genes: ECNA114_3145

49. D-glycero-D-manno-heptose 1,7-bisphosphate phosphatase
   D-Glycero-D-manno-heptose 1,7-bisphosphate + H2O → D-Glycero-D-manno-heptose 1-phosphate + Phosphate  (cytosol)
   Genes: yaeD [ECNA114_0191]

50. D-glycero-D-manno-hepose 1-phosphate adenyltransferase, EC 2.7.7.70
   ATP + D-Glycero-D-manno-heptose 1-phosphate + H+ → ADP-D-glycero-D-manno-heptose + Diphosphate  (cytosol)
   Genes: ECNA114_3145

51. ADP-D-glycero-D-manno-heptose epimerase, EC 5.1.3.20
   ADP-D-glycero-D-manno-heptose → ADP-L-glycero-D-manno-heptose  (cytosol)
   Genes: rfaD [ECNA114_3772]

52. UDP-glucuronate C-4'' decarboxylase, EC 1.1.1.305
   NAD+ + UDP-D-glucuronate → CO2 + NADH + UDP-4-keto-pyranose  (cytosol)
   Genes: yfbG [ECNA114_2348]

53. UDP-4''-ketopentose:UDP-4-amino-4-deoxy-L-arabinose aminotransferase, EC 2.6.1.87
   L-Glutamate + UDP-4-keto-pyranose ⇌ 2-Oxoglutarate + Uridine 5''-diphospho-{beta}-4-deoxy-4-amino-L-arabinose  (cytosol)
   Genes: yfbE [ECNA114_2346]

54. UDP-L-Ara4N formyltransferase, EC 2.1.2.13
   10-Formyltetrahydrofolate + Uridine 5''-diphospho-{beta}-4-deoxy-4-amino-L-arabinose → H+ + 5,6,7,8-Tetrahydrofolate + Uridine 5''-diphospho-{beta}-4-deoxy-4-formamido-L-arabinose  (cytosol)
   Genes: yfbG [ECNA114_2348]

55. Phosphoethanolamine lipid IVa transport via vector periplasm to extracellular
   Periplasmic lipid A binding protein + 1' Phosphoethanolamin lipidIVa → 1' Phosphoethanolamin lipidIVa  (periplasm)
   Genes: (yhbG [ECNA114_3280] and yjgP [ECNA114_4485] and yjgQ [ECNA114_4486]) or (yhbG [ECNA114_3280] and yjgP [ECNA114_4485] and yjgQ [ECNA114_4486] and yrbK [ECNA114_3278])

56. Phosphoethanolamine lipid IVa transport via vector periplasm to extracellular
   1' Phosphoethanolamin lipidIVa [periplasm] → Periplasmic lipid A binding protein [periplasm] + 1' Phosphoethanolamin lipidIVa [extracellular space]
   Genes: ECNA114_0044 and lptE [ECNA114_0581]